Caption: In classical monogenic primary haemophagocytic lymphohistiocytosis, the failure of the first-line of defence, especially natural killer cells, and also CD8+ T cells, leads to persistence of viral antigens. Inability to remove infected immune cells leads to persistent activation of dendritic cells and other antigen-presenting cells and widespread priming of CD8+ T cells (which again can be ineffective at killing) and also expansion of T helper 1 (TH1) CD4+ T cell clones. An IFNγ-driven pathology via hyper-activation of macrophages resulting in collateral damage including haemophagocytosis, liver pathology, coagulopathy and other manifestations; other TH1 cytokines, including GM-CSF, could also contribute to macrophage activation. Engineered gain of function as part of chimeric antigen receptor (CAR) T cell therapy leads to a similar but monophasic phenotype that may include macrophage activation syndrome (MAS) phenotype features and that subsides with elimination of the target antigen (cell population). Also, given that immunodeficiency in the perforin pathway is evident in <40% of systemic juvenile idiopathic arthritis (sJIA) cases and that sJIA is often associated with MHC-II, it is credible that the sore throat at the onset of sJIA and adult-onset Still disease (AOSD) results from a CD4+ helper T-cell hypersensitivity reaction following a quickly eliminated non-specific viral trigger; putative antigens await definition. Overlapping immunopathogenic mechanisms could exist. Despite compelling evidence for adaptive T cell responses in both the gain and loss of function settings, sJIA-related and AOSD-related MAS have been placed into the autoinflammatory or innate immunopathology category of disease, rather than along the immunological disease continuum.
Paper: Immune cartography of macrophage activation syndrome in the COVID-19 era. Dennis McGonagle, et al. Nat Rev Rheumatol. 2021 Feb 5 :1-13. PMC7863615, F3
Pathway figure: Immune cartography of macrophage activation syndrome in the COVID-19 era
